34a-Deoxy-rifamycin W (cpd10419) in ModelSEED biochemistry

formula C35H44NO10, charge -1, mass 638.0; SMILES C/C1=C/C=C/[C@H](C)[C@H](O)[C@@H](C)[C@@H](O)[C@@H](C)[C@H](O)[C@H](C)[C@@H](O)[C@@H](C)/C=C(\C)C(=O)c2c([O-])c(C)c(O)c3c2C(=O)C=C(NC1=O)C3=O; InChIKey VFGOUSMZKMNRLA-CVQHHNHTSA-M

KEGG C14721

Formed in:
- Proansamycin X => 3 H+ + 34a-Deoxy-rifamycin W (rxn04451)
Consumed in:
- 34a-Deoxy-rifamycin W => Rifamycin W (rxn04798)